Hydroxyethylpromethazine H1-Antihistamine Action
Source: PathBank, through Pathway Commons. Organism: Homo sapiens.
Genes (8): GNAQ, GNB1, GNG2, HRH1, ITPR1, NFKB1, PLCB1, PRKCB
Small molecules (5): 1,2-diacyl-sn-glycerol; 1-phosphatidyl-1D-myo-inositol 4,5-bisphosphate; 1D-myo-inositol 1,4,5-trisphosphate; calcium(2+); histamine
These relations were computed from reaction records, so a cited paper may support only one of the underlying steps.

Binary relations derived from the pathway's reactions:
- histamine affects HRH1 [PMID 2419744, 11238657, 12147327, 16354729, 18360087, 23333628].
- 1-phosphatidyl-1D-myo-inositol 4,5-bisphosphate is consumed under control of PLCB1 [PMID 11672421, 11752597, 15219998, 15343367, 17376402].
- 1-phosphatidyl-1D-myo-inositol 4,5-bisphosphate is used to produce 1D-myo-inositol 1,4,5-trisphosphate [PMID 7486687, 10579907, 11399424, 11672421, 11752597, 13678960 and 5 more]; 1,2-diacyl-sn-glycerol.
- PLCB1 controls production of 1D-myo-inositol 1,4,5-trisphosphate [PMID 1319997, 1328213, 1708307, 2558572, 3144974, 7683662 and 35 more]; 1,2-diacyl-sn-glycerol [PMID 1333955, 1374290, 1376928, 1599430, 1644792, 1705565 and 20 more].
- ITPR1 controls transport of the chemical calcium(2+) [PMID 1693919, 11413485, 12471263, 15545263, 16920709, 17429043 and 5 more].
- Found in complexes with one another: GNAQ, GNB1, GNG2, HRH1 [PMID 7972043, 9238069, 10518015, 15004227, 15782186, 16099817 and 3 more].
- GNAQ interacts with PLCB1 [PMID 11753430, 12193606, 16754659].
- NFKB1 interacts with PRKCB.